Enzyme: PTEN
Organism: Homo sapiens
Modification: dephosphorylation
Protein name: Phosphatidylinositol 3,4,5-trisphosphate 3-phosphatase and dual-specificity protein phosphatase PTEN

Substrates and sites (the sources may list a subunit or partner of the modifying enzyme):
1. ABI1: Tyr213 [SIGNOR; PMID 32673396]; Ser216 [SIGNOR; PMID 32673396]
2. AR: Ser83 [SIGNOR; PMID 24480624]
3. CREB1: Ser133 [DEPOD; PMID 21385900]
4. DVL2: Ser143 [SIGNOR; PMID 26399523]
5. IRF3: Ser97 [SIGNOR; PMID 32394474]
6. IRS1: Ser307 [SIGNOR; PMID 25645159]
7. KIF11: Thr926 [SIGNOR; PMID 27492783]
8. NCL: Thr84 [SIGNOR; PMID 28332494]
9. NKX3-1: Thr179 [SIGNOR; PMID 31213464]
10. PFKP: Ser386 [SIGNOR; PMID 29038421]
11. PTEN: Ser380 [DEPOD, SIGNOR; PMID 22413754]; Thr382 [DEPOD, SIGNOR; PMID 22413754]; Thr383 [DEPOD, SIGNOR; PMID 22413754]
12. PTK2: Tyr397 [DEPOD, SIGNOR; PMID 10400703, 10427092, 9616126]
13. PTK6: Tyr342 [SIGNOR; PMID 29142193]
14. RAB7A: Ser72 [SIGNOR; PMID 26869029]; Tyr183 [SIGNOR; PMID 26869029]
15. SRC: Tyr419 [SIGNOR; PMID 22482061]